Regulon: mta regulon
Organism: Bacillus subtilis subsp. subtilis str. 168
Source: Abasy Atlas
Regulator gene: BSU36600, transcriptional regulator regulating efflux transporters synthesis (Fur-independent bacillibactin export)

Activated targets (9):
- bmr (BSU24010), multidrug resistance protein: weak evidence
- BSU16845, putative metalloprotease: weak evidence
- blt (BSU26590), multidrug resistance protein 2: weak evidence
- ydfK (BSU05450), membrane protein: weak evidence
- bmrR (BSU24020), MerR family transcriptional regulator: weak evidence
- ymfH (BSU16860), zinc protease YmfH: weak evidence
- mta (BSU36600), HTH-type transcriptional activator mta: weak evidence
- ymfD (BSU16825), bacillibactin exporter: weak evidence
- bltD (BSU26600), spermine/spermidine acetyltransferase: weak evidence
